Transcription factor: TRIM16 (tripartite motif containing 16)
Species: Homo sapiens
Database: TRRUST v2
Content: regulatory links found by sentence-based text mining and checked by hand

Repressed targets (3):
- E2F1 (E2F transcription factor 1): PMID 20729920
- VIM (vimentin): PMID 22009481
- DES (desmin): PMID 22009481
